# NMDA receptor complex, GluN1-GluN2A-GluN2B
Organism: Homo sapiens
Complex Portal accession: CPX-294
Also called: Glutamate NMDA receptor; GRIN1/GRIN2A/GRIN2B; NMDA receptor complex, GluN1/2A/2B; N-methyl-D-aspartate receptor complex, GluN1-GluN2A-GluN2B
Assembly: Heterotetramer

Voltage-gated ion channel of the ionotrophic glutamate receptor (iGluR) family that is characterised by high calcium permeability and very slow deactivation. Activated by simultaneous binding of glycine to GluN1 and L-glutamate to GluN2. Blocked by physiological concentrations of extracellular magnesium which is released by membrane depolarization. Predominantly post-synaptic receptor that mediates mostly the late/slow phase of the majority of the fast excitatory neurotransmission in the mammalian brain where it plays a key role in synaptic plasticity, synaptogenesis, excitotoxicity, memory acquisition and learning. Combinations of different receptor isoforms and their splice variants result in formation of ion channels with distinct spatiotemporal expression patterns and pharmacological and electrophysiological properties. Replacement of one or more subunits with GluN3A (Q8TCU5) or GluN3B (O60391) subunits results in relatively Ca2+-impermeable cation channels that are resistant to Mg2+. Dysfunctional NMDA receptors are implicated in various neurological disorders and injuries including depression, schizophrenia, Alzheimer's and Parkinson's disease, chronic and neuropathic pain, as well as neuronal loss following ischaemia or stroke.

Properties: Obligate heterotetramer formed around a central pore, with distinct domains that are arranged in parallel for all subunits. Topology of the N1/N2 units probably of 1-2-1-2 arrangement but some experiments suggest 1-1-2-2 arrangement. The GluN1 subunits occupy a proximal position, closer to the central axis of the channel pore than that of GluN2/N3 subunits. GluN1 and GluN3 bind allosteric activators glycine or D-serine and GluN2 binds allosteric activators L-glutamate or NMDA at the extracellular ligand-binding domain formed by the N1-N2/N3 heterodimers. NMDA mimicks the action of glutamate, specifically binds to GluN2 subunits and regulates the NMDA-type iGlu receptors only. Polyamines act as allosteric modulators by binding to the extracellular n-terminal domain (NTD). Zn2+ acts as an allosteric inhibitor by binding to the bilobed cleft of the NTD. H+ also acts as an allosteric inhibitor but its binding site remains uncertain. Mg2+ binds the "GluN2 S/L site" of the transmembrane domain.

Gene Ontology: N-methyl-D-aspartate selective glutamate receptor activity (GO:0004972); postsynaptic membrane (GO:0045211); extracellular-glutamate-gated ion channel activity (GO:0005234); voltage-gated cation channel activity (GO:0022843); glycine binding (GO:0016594); glutamate binding (GO:0016595); calcium ion binding (GO:0005509); ionotropic glutamate receptor signaling pathway (GO:0035235); regulation of neuronal synaptic plasticity (GO:0048168); positive regulation of synaptic transmission, glutamatergic (GO:0051968); cation transmembrane transport (GO:0098655); regulation of cation transmembrane transport (GO:1904062); positive regulation of excitatory postsynaptic membrane potential (GO:2000463); N-methyl-D-aspartate selective glutamate receptor complex (GO:0017146); zinc ion binding (GO:0008270); proton binding (GO:1901691); magnesium ion binding (GO:0000287); plasma membrane (GO:0005886)

Components:
- GRIN1 (Glutamate receptor ionotropic, NMDA 1, UniProt Q05586)
- GRIN2A (Glutamate receptor ionotropic, NMDA 2A, UniProt Q12879)
- GRIN2B (Glutamate receptor ionotropic, NMDA 2B, UniProt Q13224)

Ligands: glycine (CHEBI:15428); L-glutamic acid (L-glutamate, CHEBI:16015); N-methyl-D-aspartic acid (NMDA, CHEBI:31882); D-serine (CHEBI:16523); calcium ion (Ca2+, CHEBI:29108)
Antagonists: magnesium ion (Mg2+, CHEBI:18420); zinc ion (Zn2+, CHEBI:29105); proton (H+, CHEBI:24636)
Disease: Intellectual disability [HP:0001249]: Subnormal intellectual functioning which originates during the developmental period. This has multiple potential etiologies, including genetic defects and perinatal insults.; Epilepsy [EFO:0000474]: A disorder characterized by recurrent seizures. Mutants of GRIN2A manifest themselves in several clinical entities, including Landau-Kleffner syndrome, epileptic encephalopathy with continuous spike and wave during slow-wave sleep, autosomal dominant rolandic epilepsy, mental retardation and speech dyspraxia, and benign epilepsy with centrotemporal spikes.
hu.MAP: huMAP3_02571.1
Evidence: biological system reconstruction evidence based on homology evidence used in manual assertion (ECO:0005610)
References: PMID 22246434, PMID 18184566, PMID 25556790, PMID 19793963, PMID 26282925, PMID 24386575